B3GNT5 (Homo sapiens): relations recorded in HumanCyc
The pairs below are inferred automatically from reactions and complexes. Any citations are for those, not for the pair itself.

B3GNT5 catalyses a step that follows the step catalysed by SLC35A3 [PMID 9417100, 10393322, 11042166, 11283017, 11821425, 15082721 and 6 more]; SLC35B4 [PMID 9417100, 11042166, 11283017, 11821425, 15486459, 15560372 and 4 more]; SLC35D2 [PMID 9417100, 10393322, 11042166, 11283017, 11821425, 15082721 and 6 more]; UAP1 [PMID 8025165, 9603950, 11283017].
B3GNT5 catalyses a step that precedes the step catalysed by NME1 [PMID 9924799, 11283017]; NME2 [PMID 9924799, 11283017]; NME2P1 [PMID 11283017]; NME3 [PMID 11283017]; NME4 [PMID 9098850, 11283017]; NME5 [PMID 11283017]; NME6 [PMID 11283017]; NME7 [PMID 11283017]; RRM1 [PMID 11283017, 16376858]; RRM2 [PMID 11283017, 16376858]; RRM2B [PMID 11283017].